RHEA:11816: glucose-6-phosphate isomerase (part 2 of 3)

Enzyme classification: EC 5.3.1.9, glucose-6-phosphate isomerase
Equation: alpha-D-glucose 6-phosphate = beta-D-fructose 6-phosphate
Left side:
- alpha-D-glucose 6-phosphate [α-D-glucose 6-phosphate(2−)]: CHEBI:58225; formula C6H11O9P, charge -2; SMILES O=P([O-])([O-])OC[C@H]1O[C@H](O)[C@H](O)[C@@H](O)[C@@H]1O
Right side:
- beta-D-fructose 6-phosphate [β-D-fructofuranose 6-phosphate(2−)]: CHEBI:57634; formula C6H11O9P, charge -2; SMILES O=P([O-])([O-])OC[C@H]1O[C@](O)(CO)[C@@H](O)[C@@H]1O
Reaction SMILES (left to right): O=P([O-])([O-])OC[C@H]1O[C@H](O)[C@H](O)[C@@H](O)[C@@H]1O>>O=P([O-])([O-])OC[C@H]1O[C@](O)(CO)[C@@H](O)[C@@H]1O
Status: approved, chemically balanced.
Gene Ontology function: GO:0004347 glucose-6-phosphate isomerase activity
Cross-references: Reactome R-HSA-70471.6; Reactome R-HSA-70475.6; EcoCyc PGLUCISOM-RXN; MetaCyc PGLUCISOM-RXN; KEGG R00771

- Desulfitobacterium hafniense (strain DSM 10664 / DCB-2): pgi, Glucose-6-phosphate isomerase (B8G1G1; by sequence model)
- Desulfitobacterium hafniense (strain Y51): pgi, Glucose-6-phosphate isomerase (Q24VW9; by sequence model)
- Desulforapulum autotrophicum (strain ATCC 43914 / DSM 3382 / VKM B-1955 / HRM2) (Desulfobacterium autotrophicum): pgi, Glucose-6-phosphate isomerase (C0QL01; by sequence model)
- Desulfosudis oleivorans (strain DSM 6200 / JCM 39069 / Hxd3) (Desulfococcus oleovorans): pgi, Glucose-6-phosphate isomerase (A8ZSB6; by sequence model)
- Desulfotalea psychrophila (strain LSv54 / DSM 12343): pgi, Glucose-6-phosphate isomerase (Q6AQ48; by sequence model)
- Dictyostelium discoideum (Social amoeba): gpi, Glucose-6-phosphate isomerase (Q5V9E9)
- Drosophila melanogaster (Fruit fly): Pgi, Glucose-6-phosphate isomerase (P52029)
- Drosophila simulans (Fruit fly): Pgi, Glucose-6-phosphate isomerase (P52030)
- Drosophila yakuba (Fruit fly): Pgi, Glucose-6-phosphate isomerase (P52031)
- Ectopseudomonas mendocina (strain ymp) (Pseudomonas mendocina): pgi, Glucose-6-phosphate isomerase (A4XYC6; by sequence model)
- Edwardsiella ictaluri (strain 93-146): pgi, Glucose-6-phosphate isomerase (C5B6Z1; by sequence model)
- Encephalitozoon cuniculi (strain GB-M1) (Microsporidian parasite): ECU05_0650, Glucose-6-phosphate isomerase (Q8SRY1; physiological direction left-to-right and right-to-left; by similarity)
- Endomicrobium trichonymphae: pgi, Glucose-6-phosphate isomerase (B1H069; by sequence model)
- Enterobacter sp. (strain 638): pgi, Glucose-6-phosphate isomerase (A4W5E0; by sequence model)
- Enterococcus faecalis (strain ATCC 700802 / V583): pgi, Glucose-6-phosphate isomerase (Q835G1; by sequence model)
- Eremothecium gossypii (strain ATCC 10895 / CBS 109.51 / FGSC 9923 / NRRL Y-1056) (Yeast) (Ashbya gossypii): PGI1, Glucose-6-phosphate isomerase (Q758L0; physiological direction left-to-right and right-to-left; by similarity)
- Erwinia tasmaniensis (strain DSM 17950 / CFBP 7177 / CIP 109463 / NCPPB 4357 / Et1/99): pgi, Glucose-6-phosphate isomerase (B2VKB1; by sequence model)
- Erythrobacter litoralis (strain HTCC2594): pgi, Glucose-6-phosphate isomerase (Q2NB79; by sequence model)
- Escherichia coli (strain 55989 / EAEC): pgi, Glucose-6-phosphate isomerase (B7LAX0; by sequence model)
- Escherichia coli (strain ATCC 8739 / DSM 1576 / NBRC 3972 / NCIMB 8545 / WDCM 00012 / Crooks): pgi, Glucose-6-phosphate isomerase (B1IUM7; by sequence model)
- Escherichia coli (strain K12 / DH10B): pgi, Glucose-6-phosphate isomerase (B1XC24; by sequence model)
- Escherichia coli (strain K12 / MC4100 / BW2952): pgi, Glucose-6-phosphate isomerase (C5A0W2; by sequence model)
- Escherichia coli (strain K12): pgi, Glucose-6-phosphate isomerase (P0A6T1; by sequence model)
- Escherichia coli (strain SE11): pgi, Glucose-6-phosphate isomerase (B6I5N7; by sequence model)
- Escherichia coli (strain SMS-3-5 / SECEC): pgi, Glucose-6-phosphate isomerase (B1LPI9; by sequence model)
- Escherichia coli (strain UTI89 / UPEC): pgi, Glucose-6-phosphate isomerase (Q1R3R3; by sequence model)
- Escherichia coli O127:H6 (strain E2348/69 / EPEC): pgi, Glucose-6-phosphate isomerase (B7UPI6; by sequence model)
- Escherichia coli O139:H28 (strain E24377A / ETEC): pgi, Glucose-6-phosphate isomerase (A7ZUP3; by sequence model)
- Escherichia coli O157:H7: pgi, Glucose-6-phosphate isomerase (P0A6T2; by sequence model)
- Escherichia coli O157:H7 (strain EC4115 / EHEC): pgi, Glucose-6-phosphate isomerase (B5Z0C4; by sequence model)
- Escherichia coli O17:K52:H18 (strain UMN026 / ExPEC): pgi, Glucose-6-phosphate isomerase (B7NFW8; by sequence model)
- Escherichia coli O1:K1 / APEC: pgi, Glucose-6-phosphate isomerase (A1AIK3; by sequence model)
- Escherichia coli O45:K1 (strain S88 / ExPEC): pgi, Glucose-6-phosphate isomerase (B7MJ15; by sequence model)
- Escherichia coli O6:H1 (strain CFT073 / ATCC 700928 / UPEC): pgi, Glucose-6-phosphate isomerase (Q8FB44; by sequence model)
- Escherichia coli O6:K15:H31 (strain 536 / UPEC): pgi, Glucose-6-phosphate isomerase (Q0TA36; by sequence model)
- Escherichia coli O7:K1 (strain IAI39 / ExPEC): pgi, Glucose-6-phosphate isomerase (B7NRZ0; by sequence model)
- Escherichia coli O8 (strain IAI1): pgi, Glucose-6-phosphate isomerase (B7M7T4; by sequence model)
- Escherichia coli O81 (strain ED1a): pgi, Glucose-6-phosphate isomerase (B7MRF7; by sequence model)
- Escherichia coli O9:H4 (strain HS): pgi, Glucose-6-phosphate isomerase (A8A7C4; by sequence model)
- Escherichia fergusonii (strain ATCC 35469 / DSM 13698 / CCUG 18766 / IAM 14443 / JCM 21226 / LMG 7866 / NBRC 102419 / NCTC 12128 / CDC 0568-73): pgi, Glucose-6-phosphate isomerase (B7LKZ8; by sequence model)
- Exiguobacterium artemiae (strain DSM 17290 / CCUG 55495 / CIP 109462 / JCM 13490 / 255-15) (Exiguobacterium sibiricum): pgi, Glucose-6-phosphate isomerase (B1YKI7; by sequence model)
- Francisella philomiragia subsp. philomiragia (strain ATCC 25017 / CCUG 19701 / FSC 153 / O#319-036): pgi, Glucose-6-phosphate isomerase (B0TYL4; by sequence model)
- Francisella tularensis subsp. holarctica (strain FTNF002-00 / FTA): pgi, Glucose-6-phosphate isomerase (A7NDI3; by sequence model)
- Francisella tularensis subsp. holarctica (strain LVS): pgi, Glucose-6-phosphate isomerase (Q2A2C5; by sequence model)
- Francisella tularensis subsp. holarctica (strain OSU18): pgi, Glucose-6-phosphate isomerase (Q0BKZ2; by sequence model)
- Francisella tularensis subsp. mediasiatica (strain FSC147): pgi, Glucose-6-phosphate isomerase (B2SDF7; by sequence model)
- Francisella tularensis subsp. novicida (strain ATCC 15482 / CCUG 33449 / U112): pgi, Glucose-6-phosphate isomerase (A0Q5P0; by sequence model)
- Francisella tularensis subsp. tularensis (strain FSC 198): pgi, Glucose-6-phosphate isomerase (Q14GS7; by sequence model)
- Francisella tularensis subsp. tularensis (strain SCHU S4 / Schu 4): pgi, Glucose-6-phosphate isomerase (Q5NFC4; by sequence model)
- Francisella tularensis subsp. tularensis (strain WY96-3418): pgi, Glucose-6-phosphate isomerase (A4IZ54; by sequence model)
- Frankia casuarinae (strain DSM 45818 / CECT 9043 / HFP020203 / CcI3): pgi, Glucose-6-phosphate isomerase (Q2JH03; by sequence model)
- Fusobacterium nucleatum subsp. nucleatum (strain ATCC 25586 / DSM 15643 / BCRC 10681 / CIP 101130 / JCM 8532 / KCTC 2640 / LMG 13131 / VPI 4355): pgi, Glucose-6-phosphate isomerase (Q8RHH5; by sequence model)
- Geobacillus kaustophilus (strain HTA426): pgi, Glucose-6-phosphate isomerase (Q5KVS7; by sequence model)
- Geobacillus stearothermophilus (Bacillus stearothermophilus): pgi1, Glucose-6-phosphate isomerase 1 (P13375; by sequence model); pgi2, Glucose-6-phosphate isomerase 2 (P13376; by sequence model)
- Geobacillus thermodenitrificans (strain NG80-2): pgi, Glucose-6-phosphate isomerase (A4ISB8; by sequence model)
- Geobacter metallireducens (strain ATCC 53774 / DSM 7210 / GS-15): pgi, Glucose-6-phosphate isomerase (Q39SU1; by sequence model)
- Geobacter sp. (strain M21): pgi, Glucose-6-phosphate isomerase (C6E5H7; by sequence model)
- Geobacter sulfurreducens (strain ATCC 51573 / DSM 12127 / PCA): pgi, Glucose-6-phosphate isomerase (Q74DK5; by sequence model)
- Geotalea daltonii (strain DSM 22248 / JCM 15807 / FRC-32) (Geobacter daltonii): pgi, Glucose-6-phosphate isomerase (B9M5A2; by sequence model)
- Geotalea uraniireducens (strain Rf4) (Geobacter uraniireducens): pgi, Glucose-6-phosphate isomerase (A5G7Y7; by sequence model)
- Gillisella ampelina (strain ATCC BAA-846 / DSM 112012 / S4) (Agrobacterium vitis): pgi, Glucose-6-phosphate isomerase (B9JQW4; by sequence model)
- Glaesserella parasuis serovar 5 (strain SH0165) (Haemophilus parasuis): pgi, Glucose-6-phosphate isomerase (B8F632; by sequence model)
- Gloeobacter violaceus (strain ATCC 29082 / PCC 7421): pgi, Glucose-6-phosphate isomerase (Q7NJY9; by sequence model)
- Gloeothece citriformis (strain PCC 7424) (Cyanothece sp. (strain PCC 7424)): pgi, Glucose-6-phosphate isomerase (B7KJ74; by sequence model)
- Haemophilus ducreyi (strain 35000HP / ATCC 700724): pgi, Glucose-6-phosphate isomerase (Q7VNR9; by sequence model)
- Haemophilus influenzae (strain 86-028NP): pgi, Glucose-6-phosphate isomerase (Q4QL07; by sequence model)
- Haemophilus influenzae (strain ATCC 51907 / DSM 11121 / KW20 / Rd): pgi, Glucose-6-phosphate isomerase (P44312; by sequence model)
- Haemophilus influenzae (strain PittEE): pgi, Glucose-6-phosphate isomerase (A5UCG6; by sequence model)
- Haemophilus influenzae (strain PittGG): pgi, Glucose-6-phosphate isomerase (A5UED2; by sequence model)
- Hahella chejuensis (strain KCTC 2396): pgi, Glucose-6-phosphate isomerase (Q2S8W1; by sequence model)
- Halalkalibacterium halodurans (strain ATCC BAA-125 / DSM 18197 / FERM 7344 / JCM 9153 / C-125) (Bacillus halodurans): pgi, Glucose-6-phosphate isomerase (Q9K7L8; by sequence model)
- Haloarcula marismortui (strain ATCC 43049 / DSM 3752 / JCM 8966 / VKM B-1809) (Halobacterium marismortui): pgi, Probable glucose-6-phosphate isomerase (Q5UXU0; by sequence model)
- Halobacterium salinarum (strain ATCC 700922 / JCM 11081 / NRC-1) (Halobacterium halobium): pgi, Probable glucose-6-phosphate isomerase (Q9HNQ6; by sequence model)
- Haloquadratum walsbyi (strain DSM 16790 / HBSQ001): pgi, Probable glucose-6-phosphate isomerase (Q18FQ4; by sequence model)
- Hamiltonella defensa subsp. Acyrthosiphon pisum (strain 5AT): pgi, Glucose-6-phosphate isomerase (C4K8I7; by sequence model)
- Helicobacter acinonychis (strain Sheeba): pgi, Glucose-6-phosphate isomerase (Q17W92; by sequence model)
- Helicobacter pylori (strain ATCC 700392 / 26695) (Campylobacter pylori): pgi, Glucose-6-phosphate isomerase (O25781; by sequence model)
- Helicobacter pylori (strain DSM 105292 / G27): pgi, Glucose-6-phosphate isomerase (B5Z8G1; by sequence model)
- Helicobacter pylori (strain HPAG1): pgi, Glucose-6-phosphate isomerase (Q1CSA0; by sequence model)
- Helicobacter pylori (strain J99 / ATCC 700824) (Campylobacter pylori J99): pgi, Glucose-6-phosphate isomerase (Q9ZK49; by sequence model)
- Helicobacter pylori (strain P12): pgi, Glucose-6-phosphate isomerase (B6JN06; by sequence model)
- Helicobacter pylori (strain Shi470): pgi, Glucose-6-phosphate isomerase (B2UUS4; by sequence model)
- Heliobacterium modesticaldum (strain ATCC 51547 / Ice1): pgi, Glucose-6-phosphate isomerase (B0TGL6; by sequence model)
- Histophilus somni (strain 129Pt) (Haemophilus somnus): pgi, Glucose-6-phosphate isomerase (Q0I3C7; by sequence model)
- Histophilus somni (strain 2336) (Haemophilus somnus): pgi, Glucose-6-phosphate isomerase (B0UUD4; by sequence model)
- Hydrogenovibrio crunogenus (strain DSM 25203 / XCL-2) (Thiomicrospira crunogena): pgi, Glucose-6-phosphate isomerase (Q31I19; by sequence model)
- Idiomarina loihiensis (strain ATCC BAA-735 / DSM 15497 / L2-TR): pgi, Glucose-6-phosphate isomerase (Q5QWW0; by sequence model)
- Jannaschia sp. (strain CCS1): pgi, Glucose-6-phosphate isomerase (Q28QX4; by sequence model)
- Klebsiella oxytoca: pgi, Glucose-6-phosphate isomerase (P77877; by sequence model)
- Klebsiella pneumoniae subsp. pneumoniae (strain ATCC 700721 / MGH 78578): pgi, Glucose-6-phosphate isomerase (A6TGT4; by sequence model)
- Klebsiella variicola (strain 342) (Klebsiella pneumoniae): pgi, Glucose-6-phosphate isomerase (B5XY03; by sequence model)
- Kluyveromyces lactis (strain ATCC 8585 / CBS 2359 / DSM 70799 / NBRC 1267 / NRRL Y-1140 / WM37) (Yeast) (Candida sphaerica): RAG2, Glucose-6-phosphate isomerase (P12341; physiological direction left-to-right and right-to-left; by similarity)
- Lachnoclostridium phytofermentans (strain ATCC 700394 / DSM 18823 / ISDg) (Clostridium phytofermentans): pgi, Glucose-6-phosphate isomerase (A9KHD9; by sequence model)
- Lacticaseibacillus casei (strain BL23) (Lactobacillus casei): pgi, Glucose-6-phosphate isomerase (B3WDC0; by sequence model)
- Lacticaseibacillus paracasei (strain ATCC 334 / BCRC 17002 / CCUG 31169 / CIP 107868 / KCTC 3260 / NRRL B-441) (Lactobacillus paracasei): pgi, Glucose-6-phosphate isomerase (Q03A55; by sequence model)
- Lactiplantibacillus plantarum (strain ATCC BAA-793 / NCIMB 8826 / WCFS1) (Lactobacillus plantarum): pgi, Glucose-6-phosphate isomerase (Q88UI4; by sequence model)
- Lactobacillus acidophilus (strain ATCC 700396 / NCK56 / N2 / NCFM): pgi, Glucose-6-phosphate isomerase (Q5FL04; by sequence model)
- Lactobacillus delbrueckii subsp. bulgaricus (strain ATCC 11842 / DSM 20081 / BCRC 10696 / JCM 1002 / NBRC 13953 / NCIMB 11778 / NCTC 12712 / WDCM 00102 / Lb 14): pgi, Glucose-6-phosphate isomerase (Q1GAY0; by sequence model)
- Lactobacillus gasseri (strain ATCC 33323 / DSM 20243 / BCRC 14619 / CIP 102991 / JCM 1131 / KCTC 3163 / NCIMB 11718 / NCTC 13722 / AM63): pgi, Glucose-6-phosphate isomerase (Q042K0; by sequence model)
- Lactobacillus helveticus (strain DPC 4571): pgi, Glucose-6-phosphate isomerase (A8YUI5; by sequence model)
- Lactobacillus johnsonii (strain CNCM I-12250 / La1 / NCC 533): pgi, Glucose-6-phosphate isomerase (Q74K31; by sequence model)
- Lactococcus lactis subsp. cremoris (strain MG1363): pgi, Glucose-6-phosphate isomerase (A2RNW8; by sequence model)
- Lactococcus lactis subsp. cremoris (strain SK11): pgi, Glucose-6-phosphate isomerase (Q02VW5; by sequence model)
- Lactococcus lactis subsp. lactis (strain IL1403) (Streptococcus lactis): pgi, Glucose-6-phosphate isomerase (P81181; by sequence model)
- Laribacter hongkongensis (strain HLHK9): pgi, Glucose-6-phosphate isomerase (C1DAI5; by sequence model)
- Latilactobacillus sakei subsp. sakei (strain 23K) (Lactobacillus sakei subsp. sakei): pgi, Glucose-6-phosphate isomerase (Q38WF1; by sequence model)
- Legionella pneumophila: pgi, Glucose-6-phosphate isomerase (Q9RDY2; by sequence model)
- Legionella pneumophila (strain Lens): pgi, Glucose-6-phosphate isomerase (Q5WYE0; by sequence model)
- Legionella pneumophila (strain Paris): pgi, Glucose-6-phosphate isomerase (Q5X6Y8; by sequence model)
- Legionella pneumophila subsp. pneumophila (strain Philadelphia 1 / ATCC 33152 / DSM 7513): pgi, Glucose-6-phosphate isomerase (Q5ZXH2; by sequence model)
- Leishmania mexicana: PGI, Glucose-6-phosphate isomerase (P42861)
- Leptospira biflexa serovar Patoc (strain Patoc 1 / ATCC 23582 / Paris): pgi, Glucose-6-phosphate isomerase (B0SJQ8; by sequence model)
- Leptospira biflexa serovar Patoc (strain Patoc 1 / Ames): pgi, Glucose-6-phosphate isomerase (B0S9I4; by sequence model)
- Leptospira borgpetersenii serovar Hardjo-bovis (strain JB197): pgi, Glucose-6-phosphate isomerase (Q04UY8; by sequence model)
- Leptospira borgpetersenii serovar Hardjo-bovis (strain L550): pgi, Glucose-6-phosphate isomerase (Q04YI9; by sequence model)
- Leptospira interrogans serogroup Icterohaemorrhagiae serovar Lai (strain 56601): pgi, Glucose-6-phosphate isomerase (Q8EZG6; by sequence model)
- Leptospira interrogans serogroup Icterohaemorrhagiae serovar copenhageni (strain Fiocruz L1-130): pgi, Glucose-6-phosphate isomerase (Q72MT7; by sequence model)
- Leptothrix cholodnii (strain ATCC 51168 / LMG 8142 / SP-6) (Leptothrix discophora (strain SP-6)): pgi, Glucose-6-phosphate isomerase (B1Y2Y7; by sequence model)
- Leuconostoc citreum (strain KM20): pgi, Glucose-6-phosphate isomerase (B1MX40; by sequence model)
- Leuconostoc mesenteroides subsp. mesenteroides (strain ATCC 8293 / DSM 20343 / BCRC 11652 / CCM 1803 / JCM 6124 / NCDO 523 / NBRC 100496 / NCIMB 8023 / NCTC 12954 / NRRL B-1118 / 37Y): pgi, Glucose-6-phosphate isomerase (Q03Z94; by sequence model)
- Levilactobacillus brevis (strain ATCC 367 / BCRC 12310 / CIP 105137 / JCM 1170 / LMG 11437 / NCIMB 947 / NCTC 947) (Lactobacillus brevis): pgi, Glucose-6-phosphate isomerase (Q03QV7; by sequence model)
- Ligilactobacillus salivarius (strain UCC118) (Lactobacillus salivarius): pgi, Glucose-6-phosphate isomerase (Q1WUR2; by sequence model)
- Limosilactobacillus fermentum (Lactobacillus fermentum): pgi, Glucose-6-phosphate isomerase (Q83XM3; by sequence model)
- Limosilactobacillus reuteri (strain DSM 20016) (Lactobacillus reuteri): pgi, Glucose-6-phosphate isomerase (A5VIL5; by sequence model)
- Limosilactobacillus reuteri subsp. reuteri (strain JCM 1112) (Lactobacillus reuteri): pgi, Glucose-6-phosphate isomerase (B2G649; by sequence model)
- Listeria innocua serovar 6a (strain ATCC BAA-680 / CLIP 11262): pgi, Glucose-6-phosphate isomerase (Q928R6; by sequence model)
- Listeria monocytogenes serotype 4b (strain F2365): pgi, Glucose-6-phosphate isomerase (Q71X61; by sequence model)
- Listeria monocytogenes serovar 1/2a (strain ATCC BAA-679 / EGD-e): pgi, Glucose-6-phosphate isomerase (Q8Y4R7; by sequence model)
- Listeria welshimeri serovar 6b (strain ATCC 35897 / DSM 20650 / CCUG 15529 / CIP 8149 / NCTC 11857 / SLCC 5334 / V8): pgi, Glucose-6-phosphate isomerase (A0AL52; by sequence model)
- Macaca fascicularis (Crab-eating macaque) (Cynomolgus monkey): GPI, Glucose-6-phosphate isomerase (Q4R591; physiological direction left-to-right and right-to-left; by similarity)
- Magnetococcus marinus (strain ATCC BAA-1437 / JCM 17883 / MC-1): pgi, Glucose-6-phosphate isomerase (A0L900; by sequence model)
- Malacoplasma penetrans (strain HF-2) (Mycoplasma penetrans): pgi, Glucose-6-phosphate isomerase (Q8EVU1; by sequence model)
- Mannheimia succiniciproducens (strain KCTC 0769BP / MBEL55E): pgi, Glucose-6-phosphate isomerase (Q65TC2; by sequence model)
- Marinomonas sp. (strain MWYL1): pgi, Glucose-6-phosphate isomerase (A6W2I5; by sequence model)
- Mesomycoplasma hyopneumoniae (strain 232) (Mycoplasma hyopneumoniae): pgi, Glucose-6-phosphate isomerase (Q600A8; by sequence model)
- Mesomycoplasma hyopneumoniae (strain 7448) (Mycoplasma hyopneumoniae): pgi, Glucose-6-phosphate isomerase (Q4A7J2; by sequence model)
- Mesomycoplasma hyopneumoniae (strain J / ATCC 25934 / NCTC 10110) (Mycoplasma hyopneumoniae): pgi, Glucose-6-phosphate isomerase (Q4A9F3; by sequence model)
- Mesoplasma florum (strain ATCC 33453 / NBRC 100688 / NCTC 11704 / L1) (Acholeplasma florum): pgi, Glucose-6-phosphate isomerase (Q6F1L2; by sequence model)
- Mesorhizobium japonicum (strain LMG 29417 / CECT 9101 / MAFF 303099) (Mesorhizobium loti (strain MAFF 303099)): pgi, Glucose-6-phosphate isomerase (Q98BV5; by sequence model)
- Methanocaldococcus jannaschii (strain ATCC 43067 / DSM 2661 / JAL-1 / JCM 10045 / NBRC 100440) (Methanococcus jannaschii): pgi, Glucose-6-phosphate isomerase (Q59000; by sequence model)
- Methanococcus maripaludis (strain DSM 14266 / JCM 13030 / NBRC 101832 / S2 / LL): pgi, Probable glucose-6-phosphate isomerase (Q6LXQ4; by sequence model)
- Methylibium petroleiphilum (strain ATCC BAA-1232 / LMG 22953 / PM1): pgi, Glucose-6-phosphate isomerase (A2SKF8; by sequence model)
- Methylobacillus flagellatus (strain ATCC 51484 / DSM 6875 / VKM B-1610 / KT): pgi, Glucose-6-phosphate isomerase (Q1H1P4; by sequence model)
- Methylocella silvestris (strain DSM 15510 / CIP 108128 / LMG 27833 / NCIMB 13906 / BL2): pgi, Glucose-6-phosphate isomerase (B8ENL8; by sequence model)
- Methylococcus capsulatus (strain ATCC 33009 / NCIMB 11132 / Bath): pgi, Glucose-6-phosphate isomerase (Q609I7; by sequence model)
- Microcystis aeruginosa (strain NIES-843 / IAM M-2473): pgi, Glucose-6-phosphate isomerase (B0JVE7; by sequence model)
- Mycobacterium avium (strain 104): pgi, Glucose-6-phosphate isomerase (A0QBN4; by sequence model)
- Mycobacterium bovis (strain ATCC BAA-935 / AF2122/97): pgi, Glucose-6-phosphate isomerase (P64193; by sequence model)
- Mycobacterium bovis (strain BCG / Pasteur 1173P2): pgi, Glucose-6-phosphate isomerase (A1KH80; by sequence model)
- Mycobacterium bovis (strain BCG / Tokyo 172 / ATCC 35737 / TMC 1019): pgi, Glucose-6-phosphate isomerase (C1ALT2; by sequence model)
- Mycobacterium leprae (strain Br4923): pgi, Glucose-6-phosphate isomerase (B8ZTZ5; by sequence model)
- Mycobacterium leprae (strain TN): pgi, Glucose-6-phosphate isomerase (Q9CD75; by sequence model)
- Mycobacterium marinum (strain ATCC BAA-535 / M): pgi, Glucose-6-phosphate isomerase (B2HED8; by sequence model)
- Mycobacterium tuberculosis (strain ATCC 25177 / H37Ra): pgi, Glucose-6-phosphate isomerase (A5U0Y6; by sequence model)
- Mycobacterium tuberculosis (strain CDC 1551 / Oshkosh): pgi, Glucose-6-phosphate isomerase (P9WN68; by sequence model)
- Mycobacterium ulcerans (strain Agy99): pgi, Glucose-6-phosphate isomerase (A0PVN7; by sequence model)
- Mycolicibacterium gilvum (strain PYR-GCK) (Mycobacterium gilvum (strain PYR-GCK)): pgi, Glucose-6-phosphate isomerase (A4T6W8; by sequence model)
- Mycolicibacterium paratuberculosis (strain ATCC BAA-968 / K-10) (Mycobacterium paratuberculosis): pgi, Glucose-6-phosphate isomerase (Q742E4; by sequence model)
- Mycolicibacterium smegmatis (Mycobacterium smegmatis): pgi, Glucose-6-phosphate isomerase (P96803; by sequence model)
- Mycolicibacterium smegmatis (strain ATCC 700084 / mc(2)155) (Mycobacterium smegmatis): pgi, Glucose-6-phosphate isomerase (A0R3N9; by sequence model)
- Mycolicibacterium vanbaalenii (strain DSM 7251 / JCM 13017 / BCRC 16820 / KCTC 9966 / NRRL B-24157 / PYR-1) (Mycobacterium vanbaalenii): pgi, Glucose-6-phosphate isomerase (A1TEQ0; by sequence model)
- Mycoplasma capricolum subsp. capricolum (strain California kid / ATCC 27343 / NCTC 10154): pgi, Glucose-6-phosphate isomerase (Q2SS24; by sequence model)
- Mycoplasma mobile (strain ATCC 43663 / 163K / NCTC 11711) (Mesomycoplasma mobile): pgi, Glucose-6-phosphate isomerase (Q6KH90; by sequence model)
- Mycoplasma mycoides subsp. mycoides SC (strain CCUG 32753 / NCTC 10114 / PG1): pgi, Glucose-6-phosphate isomerase (Q6MTA3; by sequence model)
- Mycoplasmoides gallisepticum (strain R(low / passage 15 / clone 2)) (Mycoplasma gallisepticum): pgi, Glucose-6-phosphate isomerase (Q9KX58; by sequence model)
- Mycoplasmoides genitalium (strain ATCC 33530 / DSM 19775 / NCTC 10195 / G37) (Mycoplasma genitalium): pgi, Glucose-6-phosphate isomerase (P47357; by sequence model)
- Mycoplasmoides pneumoniae (strain ATCC 29342 / M129 / Subtype 1) (Mycoplasma pneumoniae): pgi, Glucose-6-phosphate isomerase (P78033; by sequence model)
- Mycoplasmopsis pulmonis (strain UAB CTIP) (Mycoplasma pulmonis): pgi, Glucose-6-phosphate isomerase (Q98R79; by sequence model)
- Mycoplasmopsis synoviae (strain 53) (Mycoplasma synoviae): pgi, Glucose-6-phosphate isomerase (Q4A5S9; by sequence model)
- Myxococcus xanthus (strain DK1622): pgi, Glucose-6-phosphate isomerase (Q1CX51; by sequence model)
- Natronomonas pharaonis (strain ATCC 35678 / DSM 2160 / CIP 103997 / JCM 8858 / NBRC 14720 / NCIMB 2260 / Gabara) (Halobacterium pharaonis): pgi, Probable glucose-6-phosphate isomerase (Q3IMS0; by sequence model)
- Neisseria gonorrhoeae (strain ATCC 700825 / FA 1090): pgi2, Glucose-6-phosphate isomerase 2 (Q5F694; by sequence model); pgi1, Glucose-6-phosphate isomerase 1 (Q5F8P8; by sequence model)
- Neisseria meningitidis serogroup A / serotype 4A (strain DSM 15465 / Z2491): pgi2, Glucose-6-phosphate isomerase 2 (Q9JSS6; by sequence model); pgi1, Glucose-6-phosphate isomerase 1 (Q9JTW1; by sequence model)
- Neisseria meningitidis serogroup B (strain ATCC BAA-335 / MC58): pgi1, Glucose-6-phosphate isomerase 1 (Q9JYX3; by sequence model); pgi2, Glucose-6-phosphate isomerase 2 (Q9K153; by sequence model)
- Neurospora crassa (strain ATCC 24698 / 74-OR23-1A / CBS 708.71 / DSM 1257 / FGSC 987): pgi-1, Glucose-6-phosphate isomerase (Q7S986; physiological direction left-to-right and right-to-left; by similarity)
- Nitrosococcus oceani (strain ATCC 19707 / BCRC 17464 / JCM 30415 / NCIMB 11848 / C-107): pgi, Glucose-6-phosphate isomerase (Q3JCN1; by sequence model)
- Nitrosomonas europaea (strain ATCC 19718 / CIP 103999 / KCTC 2705 / NBRC 14298): pgi, Glucose-6-phosphate isomerase (Q82SP4; by sequence model)
- Nitrosospira multiformis (strain ATCC 25196 / NCIMB 11849 / C 71): pgi, Glucose-6-phosphate isomerase (Q2YBU4; by sequence model)
- Nocardia farcinica (strain IFM 10152): pgi, Glucose-6-phosphate isomerase (Q5YPP1; by sequence model)
- Nostoc punctiforme (strain ATCC 29133 / PCC 73102): pgi, Glucose-6-phosphate isomerase (B2J5F1; by sequence model)
- Nostoc sp. (strain PCC 7120 / SAG 25.82 / UTEX 2576): pgi, Glucose-6-phosphate isomerase (Q8YY05; by sequence model)
- Novosphingobium aromaticivorans (strain ATCC 700278 / DSM 12444 / CCUG 56034 / CIP 105152 / NBRC 16084 / F199): pgi, Glucose-6-phosphate isomerase (Q2G7C4; by sequence model)
- Oceanobacillus iheyensis (strain DSM 14371 / CIP 107618 / JCM 11309 / KCTC 3954 / HTE831): pgi, Glucose-6-phosphate isomerase (Q8ENY8; by sequence model)
- Oenococcus oeni (strain ATCC BAA-331 / PSU-1): pgi, Glucose-6-phosphate isomerase (Q04G44; by sequence model)
- Oenothera sinuata var. hirsuta (Mexican evening primrose) (Oenothera mexicana): PGIC, Glucose-6-phosphate isomerase, cytosolic (P54243)
- Onion yellows phytoplasma (strain OY-M): pgi, Glucose-6-phosphate isomerase (Q6YQU0; by sequence model)
- Oryctolagus cuniculus (Rabbit): GPI, Glucose-6-phosphate isomerase (Q9N1E2; physiological direction left-to-right and right-to-left; by similarity)
- Parabacteroides distasonis (strain ATCC 8503 / DSM 20701 / CIP 104284 / JCM 5825 / NCTC 11152): pgi, Glucose-6-phosphate isomerase (A6L8C4; by sequence model)
- Paraburkholderia phymatum (strain DSM 17167 / CIP 108236 / LMG 21445 / STM815) (Burkholderia phymatum): pgi, Glucose-6-phosphate isomerase (B2JGM3; by sequence model)
- Paraburkholderia phytofirmans (strain DSM 17436 / LMG 22146 / PsJN) (Burkholderia phytofirmans): pgi, Glucose-6-phosphate isomerase (B2T411; by sequence model)
- Paraburkholderia xenovorans (strain LB400): pgi, Glucose-6-phosphate isomerase (Q13Z07; by sequence model)
- Paramagnetospirillum magneticum (strain ATCC 700264 / AMB-1) (Magnetospirillum magneticum): pgi, Glucose-6-phosphate isomerase (Q2VYV7; by sequence model)
- Parasynechococcus marenigrum (strain WH8102): pgi, Glucose-6-phosphate isomerase (Q7U6T0; by sequence model)
- Pasteurella multocida (strain Pm70): pgi, Glucose-6-phosphate isomerase (Q9CNL2; by sequence model)
- Pectobacterium atrosepticum (strain SCRI 1043 / ATCC BAA-672) (Erwinia carotovora subsp. atroseptica): pgi, Glucose-6-phosphate isomerase (Q6D022; by sequence model)
- Pectobacterium carotovorum subsp. carotovorum (strain PC1): pgi, Glucose-6-phosphate isomerase (C6DFP4; by sequence model)
- Pediococcus pentosaceus (strain ATCC 25745 / CCUG 21536 / LMG 10740 / 183-1w): pgi, Glucose-6-phosphate isomerase (Q03EI3; by sequence model)
- Phocaeicola vulgatus (strain ATCC 8482 / DSM 1447 / JCM 5826 / CCUG 4940 / NBRC 14291 / NCTC 11154) (Bacteroides vulgatus): pgi, Glucose-6-phosphate isomerase (A6L7P7; by sequence model)
- Photobacterium profundum (strain SS9): pgi, Glucose-6-phosphate isomerase (Q6LM51; by sequence model)
- Photorhabdus laumondii subsp. laumondii (strain DSM 15139 / CIP 105565 / TT01) (Photorhabdus luminescens subsp. laumondii): pgi, Glucose-6-phosphate isomerase (Q7MZB4; by sequence model)
- Plasmodium falciparum: GGI.R1, Glucose-6-phosphate isomerase (P18240)
- Polaromonas naphthalenivorans (strain CJ2): pgi, Glucose-6-phosphate isomerase (A1VJZ6; by sequence model)
- Pongo abelii (Sumatran orangutan) (Pongo pygmaeus abelii): GPI, Glucose-6-phosphate isomerase (Q5R4E3; physiological direction left-to-right and right-to-left; by similarity)
